MNXR102901: Phospholipid: diacylglycerol acyltransferase (16:0)

Reaction: 1,2-Diacyl-sn-glycerol (1-hexadecanoyl,2-(11Z)-octadecenoyl, 16:0/18:1(11Z)) + 1-(11Z)-octadecenoyl,2-hexadecanoyl-sn-glycerol 3-phosphate = TG(16:0/18:1(11Z)/16:0) + 1-(11E-octadecenoyl)-sn-glycero-3-phosphate
Not balanced or not checked.
Compounds:
- 1,2-Diacyl-sn-glycerol (1-hexadecanoyl,2-(11Z)-octadecenoyl, 16:0/18:1(11Z)) (MNXM145578; biggM:12dgr16018111Z)
- 1-(11Z)-octadecenoyl,2-hexadecanoyl-sn-glycerol 3-phosphate (MNXM145696; biggM:pa18111Z160)
- TG(16:0/18:1(11Z)/16:0) (MNXM146314; chebi:171582), C53H100O6, charge 0, SMILES CCCCCC/C=C\CCCCCCCCCC(=O)OC(COC(=O)CCCCCCCCCCCCCCC)COC(=O)CCCCCCCCCCCCCCC
- 1-(11E-octadecenoyl)-sn-glycero-3-phosphate (MNXM732145; slm:000020617), C21H39O7P, charge -2, SMILES CCCCCC/C=C/CCCCCCCCCC(=O)OC[C@@H](O)COP(=O)([O-])[O-]

The same reaction in each source database:
- BiGG PLDAGAT16018111Z1601 (Phospholipid: diacylglycerol acyltransferase (16:0)): 1-octadec-11-enoyl-sn-glycerol 3-phosphate + Triacylglycerol (16:0/18:1(11Z)/16:0) = 1,2-Diacyl-sn-glycerol (1-hexadecanoyl,2-(11Z)-octadecenoyl, 16:0/18:1(11Z)) + 1-(11Z)-octadecenoyl,2-hexadecanoyl-sn-glycerol 3-phosphate
